Curated chemical-gene interactions, Comparative Toxicogenomics Database (part 1 of 3)
Organism: Mus musculus

The compound affects the expression of mRNA:
- Aacs, Aarsd1, Abca8a, Abcc1, Abcc5, Abce1, Abcf1, Abcf3, Abcg8, Abhd11, Abhd12, Abhd14a, Abhd14b, Abhd17c, Abhd4, Abtb2, Acacb, Acad11, Acap3, Acat2, Acat3, Accs, Acin1, Acly, Acnat2, Aco2, Acot1, Acot3, Acot4, Acot8, Acox2, Acp5, Acsm5, Acss2, Actg1, Actg2, Actn2, Actn4, Actr6, Actr8, Actrt2, Adam2, Adam28, Adamts2, Adat1, Adck1, Adck5, Adcy9, Adgrb1, Adgre4, Adh1, Adh4, Adh5, Adig, Adprh, Adrm1, Adsl, Adss1, Aebp2, Aen, Aff2, Afmid, Agap3, Agfg1, Agpat1, Agt, Ahcy, Ahsa1, Aif1, Aifm2, Akr1a1, Akr1c13, Akr1c18, Akr1c6, Akt1, Alad, Alas1, Alas2, Aldh1a7, Aldh4a1, Aldh9a1, Alg12, Alg3, Alg8, Alkbh5, Alpl, Alyref, Amigo3, Ampd2, Amy2a5, Anapc1, Angptl6, Ankfy1, Ankrd33b, Ankrd40, Ankrd46, Anxa2, Aox1, Ap1b1, Ap1m1, Ap1s1, Ap2a2, Ap2m1, Ap3d1, Ap3m1, Ap4b1, Apba3, Apbb1ip, Apoa4, Aprt, Aqp8, Arap1, Arcn1, Arf1, Arf3, Arf4, Arfgap1, Arfgap3, Arfip2, Por, Arg1, Arhgap22, Arhgap23, Arhgef10l, Arl1, Arl4d, Armc10, Armcx3, Arpc4, Arpc5, Arsg, As3mt, Asb12, Asb5, Asb7, Ascc2, Asgr1, Asl, Astl, Atad2, Ate1, Atf3, Atf5, Atg13, Atm, Atp10d, Atp2b3, Atp5f1b, Atp6v0a2, Atp6v1e1, Atp6v1f (PMID 17292431)
- Atxn2, Avpr1a, Avpr2, Axl, B3galt1, B4galt3, B4galt6, B4galt7, Bag2, Bag3, Baiap2l1, Bbc3, Bcl10, Bcl2l13, Bcl6, Bcl6b, Bcl7a, Bcor, Bcorl1, Bend7, Bex3, Bhlha15, Bhlhb9, Blk, Blmh, Blvrb, Blzf1, Bmpr2, Bmyc, Bnip3, Bpi, Bpnt2, Brd4, Brdt, Brix1, Bscl2, Btg1, Btg3, Bud23, Bzw2, C1qbp, C1rl, C2cd2, Cables1, Cacna2d3, Cacybp, Cadm1, Cadps2, Calcoco1, Camk1, Camk2g, Camta2, Cant1, Capg, Capn10, Capn12, Capn6, Ca1, Ca11, Ca3, Carhsp1, Carmil1, Casp3, Casp8, Casp9, Catsper2, Catsper4, Catsperg2, Cbfa2t2, Cbr1, Cby2, Cc2d1a, Cc2d1b, Ccdc12, Ccdc126, Ccdc127, Ccdc134, Ccdc22, Ccdc47, Ccdc83, Ccdc87, Ccdc88a, Ccdc97, Cckar, Ccl24, Ccn1, Ccn2, Ccnd1, Ccne2, Ccng2, Ccnt1, Ccr1, Cct2, Cct3, Cct6a, Cd151, Cd1d2, Cd2bp2, Cd55, Cd96, Cdc20, Cdc25a, Cdc42ep3, Cdc42ep4, Cdc42ep5, Cdc42se1, Cdc73, Cdh1, Cdk12, Cdon, Cdrt4, Cdv3, Ceacam1, Cenpt, Ces2g, Cetn2, Cfap20, Cfl1, Cftr, Cga, Ch25h, Chaf1b, Chdh, Chil4, Chmp4c, Chodl, Chordc1, Chpt1, Chrna4, Ciao3, Cib2, Cisd1, Cited2, Cited4, Ckb, Clcc1, Clcnkb, Cldn16, Clec2d, Clec4b1, Clec4e, Clic1, Cltb, Clybl, Cmtm8, Cnn2, Cnot9, Cnp, Cnpy2, Cog3 (PMID 17292431)
- Cog6, Col10a1, Commd1, Commd10, Cops3, Cops4, Copz2, Coq10b, Coq8a, Coro1c, Coro2b, Cox10, Cox7b2, Cpsf1, Cpt1a, Crat, Crcp, Creb3, Creb3l3, Creld1, Creld2, Cript, Crkl, Crlf1, Crmp1, Crnkl1, Cryaa, Cryba2, Csad, Csf3, Csnk1d, Csnk2a2ip, Cst8, Ctdsp2, Scp2, Ctif, Ctps1, Ctr9, Ctsf, Ctsm, Ctu1, Cxadr, Cyb5a, Cyb5b, Cyp17a1, Cyp1a2, Cyp24a1, Cyp26b1, Cyp2c55, Cyp2d22, Cyp2j9, Cyp2r1, Cyp39a1, Cyp51, D17H6S56E-5, Ferry3, Dab1, Dab2ip, Dact2, Dapk3, Dbi, Dbp, Dcaf12, Dcaf12l1, Dcaf13, Dcaf15, Dcbld1, Dclk2, Dclre1c, Dcun1d4, Dcx, Ddah1, Ddit3, Ddx1, Ddx17, Ddx21, Ddx39a, Ddx4, Ddx51, Decr1, Defa1, Defa29, Defb1, Defb13, Defb3, Depdc1a, Derl3, Dexi, Dgat2, Dgcr6, Dhcr7, Dhdds, Dhodh, Dhrs1, Dhrs3, Dhx30, Dhx38, Dhx40, Dicer1, Dimt1, Dis3, Dis3l, Dixdc1, Dlat, Dlg2, Dll4, Dmrt1, Dmrt2, Dnaaf10, Dnai7, Dnaja1, Dnaja3, Dnajb11, Dnajb12, Dnajb3, Dnajb9, Dnajc10, Dnajc4, Dnajc5, Dnase1, Dnpep, Dph6, Dpp7, Dpy19l1, Drg1, Dtx1, Dusp1, Dusp12, Dusp7, Dut, Dync1h1, Dynll1, Dynll2, Dynlt2a1, Eaf1, Ebf2, Ebp, Echdc1, Echdc3, Echs1, Eci1, Eci2, Ecsit, Ect2, Eda2r, Edn1, Edn3, Eef2k, Eefsec, Eepd1, Efnb1 (PMID 17292431)
- Ehd1, Ehhadh, Ei24, Eid3, Eif2b1, Eif2b4, Eif3d, Eif3g, Eif4a3, Eif4e2, Eif6, Eipr1, Elac2, Elane, Elmo3, Eloa, Elovl3, Elp1, Elp2, Elp3, Emc3, Emc8, Emc9, Emcn, Emilin1, Eng, Engase, Eno2, Enoph1, Enox1, Entpd7, Epas1, Epb41, Epb41l4b, Epb42, Epha3, Ephb3, Epn1, Epn3, Eps8, Eps8l2, Epx, Erc1, Ercc1, Ergic3, Errfi1, Esx1, Etaa1, Etf1, Etfdh, Ethe1, Etv6, Evi2b, Ewsr1, Exo5, Exoc7, Exosc4, Exosc9, Extl1, Fabp6, Faf1, Faf2, Fam110c, Fam117a, Fam124b, Fam149b, Fam32a, Fam3a, Fam3b, Fam53a, Sack1f, Sack1h, Fasn, Fastkd2, Fbl, Fblim1, Fbp1, Fbxl8, Fbxo21, Fbxo31, Fbxo7, Fbxo9, Fcer1a, Fchsd1, Fcrl2, Fdft1, Fdps, Fez1, Ffar2, Fgf1, Fgf12, Fgf23, Fgf4, Fh1, Fhl3, Fhl5, Fibp, Fig4, Fitm1, Fiz1, Fkbp11, Fkbp1b, Fkbp7, Fli1, Flvcr1, Fn3k, Fndc3b, Fntb, Fosl2, Foxd2, Foxf2, Foxj1, Foxk1, Fras1, Frem1, Frmd5, Frmd6, Frrs1, Fscn1, Fst, Ftsj1, Ftsj3, Fyn, Fzd2, G3bp1, G6pc1, Gabpb1, Gabra6, Gadd45b, Gale, Galns, Galnt1, Gamt, Garin1b, Gars1, Gas1, Gas5, Gata3, Gatm, Gba2, Gbp2b, Gdap10, Gem, Get1, Gfod2, Gfra1, Gga3, Ggn, Ggt5, Ggt6 (PMID 17292431)
- Ghdc, Gimap1, Gimap3, Gja4, Gjb2, Gjc3, Gk5, Gla, Glb1l2, Glis3, Glra3, Gmeb1, Gmeb2, Gmppa, Gmppb, Gnas, Gnat2, Gnb1, Gnb3, Gng2, Gngt1, Gnl3l, Golga3, Golt1b, Gorasp2, Gpam, Gpank1, Gpatch2, Gpr119, Gpr137b, Gpr33, Gpr87, Gphr, Gprin3, Gpt2, Gpx7, Gramd2b, Gramd4, Grb7, Grem1, Grik5, Grip1, Grp, Grwd1, Gsr, Gsta3, Gsta4, Gstm1, Gstm2, Gstm4, Gstm6, Gstp1, Qtman, Gtf2f1, Gtf2h1, Gtf3c1, Gtf3c5, Gzmb, H1f0, H2-M3, H2-T3, Hacd3, Hadhb, Hap1, Haus7, Hbb-bh1, Hcls1, Hcst, Hdac5, Hdgf, Hdgfl2, Hemgn, Herpud1, Hexb, Hic2, Hif1an, Hint1, Hmgcs1, Hmgn1, Hmmr, Hnf1b, Hnrnpa1, Hnrnpab, Hnrnpr, Hoga1, Homer3, Hoxa1, Hoxa10, Hoxa3, Hoxb13, Hoxc13, Hrk, Hsd3b1, Hsd3b7, Hsdl2, Hsf1, Hsp90aa1, Hsp90b1, Hspa5, Htr1b, Htr3b, Hunk, Hyal1, Hyal3, Hycc2, Hydin, Ica1l, Id2, Idh3a, Idi2, Ids, Iffo2, Ifi204, Ifi27, Ifi44, Ifi44l, Ifrd1, Ift57, Igf1r, Igf2r, Igfbp2, Igsf8, Ik, Il10ra, Il11ra1, Il17rd, Il1a, Il1rl1, Il27, Il27ra, Il2ra, Il36a, Imp4, Impdh2, Ing1, Ing3, Ing4, Inhbe, Inmt, Ino80e, Inpp1, Insc, Insig1, Insrr, Ints11, Ints2, Ints9, Ipo13, Ipo4, Ipo7 (PMID 17292431)
- Ippk, Irag2, Irgm1, Iscu, Itpa, Iws1, Izumo4, Jchain, Jmjd6, Kat8, Kazald1, Kazn, Kcnc3, Kcne5, Kcnf1, Kcnj11, Kcnk2, Kcnma1, Kcnt1, Kctd10, Kctd20, Kctd8, Khdrbs3, Khk, Kif13a, Kif1a, Kifc2, Kir3dl2, Kirrel2, Kitl, Klhdc4, Klhl11, Klhl23, Klk9, Kmt5c, Kng1, Kpna2, Ipo5, Krt18, Krt7, Krt84, Kti12, Kynu, Lancl1, Las1l, Lbr, Lcat, Ldha, Lef1, Lgals3bp, Lgals4, Lgals8, Lgr5, Lin52, Lin7b, Lmf1, Lmna, Lmo1, Lmo4, Lnx1, Loxl3, Lpcat3, Lpgat1, Lpxn, Lrp12, Lrrc26, Lrrc41, Lrrc59, Lrrtm2, Lrrtm4, Lrsam1, Lsg1, Lsm10, Lss, Ltb4r2, Ltv1, Ly6a, Ly6d, Ly86, Lyplal1, Lyz2, Mad2l1bp, Mafb, Mafg, Maged2, Magt1, Man2a1, Man2a2, Manf, Map1lc3b, Map2k2, Map3k5, Map4, Mapk13, Mapk15, Mapkapk5, Mapkbp1, Marcksl1, Marco, Mark3, Mars2, Mas1, Mast2, Mat1a, Mat2a, Mat2b, Mbd6, Mcph1, Mdh1, Me1, Meaf6, Mecr, Med18, Men1, Meox2, Mesd, Mettl27, Mfap3l, Mfge8, Slc75a1, Slc67a2, Mgat2, Mgll, Mgmt, Mgst3, Mia3, Mical3, Mid1ip1, Miga1, Mindy2, Mkrn1, Mlec, Mllt1, Mllt3, Mllt6, Mlx, Mlycd, Mmaa, Mmab, Mmachc, Mmadhc, Mmd, Mmp14, Mms19, Mmut, Mnt, Mogs, Morf4l2, Mpg, Mpp3 (PMID 17292431)
- Mppe1, Mpzl3, Mrc1, Mrm3, Mrpl18, Mrpl23, Mrpl33, Mrpl48, Mrpl50, Mrpl51, Mrps18b, Ms4a1, Ms4a2, Msgn1, Msi2, Msln, Msmo1, Mta1, Mta3, Mtarc2, Mtf1, Mtfmt, Mtfp1, Mthfd1l, Mthfd2, Mthfsd, Mtmr14, Mtmr4, Mto1, Mtrr, Mucl2, Mvb12b, Mvd, Mvk, Mybbp1a, Mycbp2, Mycl, Myf5, Myh10, Myh14, Mylip, Myo19, Myo5a, Myt1l, Naa15, Nab2, Nabp2, Naglu, Nampt, Nap1l1, Nap1l2, Nap1l3, Nap1l4, Nap1l5, Napa, Nars1, Nat8f1, Nat8f2, Nat8f3, Natd1, Naxd, Ncald, Ncaph2, Ncln, Ncoa5, Ncoa6, Ncoa7, Ndn, Ndst2, Ndst3, Ndufa9, Necab2, Nedd4l, Nefl, Neil3, Nek3, Nek6, Nek9, Nepn, Nfatc2ip, Nfkbie, Nfrkb, Nfs1, Niban2, Nifk, Nipsnap1, Nit2, Nkx2-1, Nkx2-9, Nlgn1, Nln, Nme1, Nme3, Nme5, Nmt1, Nob1, Noc4l, Noct, Nod1, Nol9, Nop14, Nop2, Nopchap1, Nphp1, Npvf, Nqo2, Nr0b2, Nr1d2, Nr1h4, Nrg4, Nsdhl, Nsmce3, Nts, Nucb1, Nudcd2, Nudt1, Nudt19, Nup50, Nus1, Nutf2, Oas1h, Ocm, Odc1, Ofcc1, Olfml3, Oma1, Or13e8, Or14c45, Or1ad6, Or2a52, Or2n1d, Or4a15, Or4c10, Or4k49, Or5m5, Or6c212, Or6f2, Orc5, Osbpl8, Oscp1, Osgin1, Oxt, P3h1, P3h2, Pa2g4, Pabpc1, Pabpc4, Padi6, Paip2b, Paox (PMID 17292431)
- Paqr6, Paqr9, Park7, Patz1, Pax6, Pbld1, Pbx3, Pbxip1, Pcbd1, Pcdh7, Pcdh8, Pcdhb3, Pced1b, Pcgf6, Pck1, Pcmtd2, Pcolce, Pcsk9, Pcx, Pdia4, Pdk2, Pdk4, Pdlim1, Pdzd11, Pdzk1ip1, Pea15a, Pelo, Per2, Pes1, Pex11a, Pex11g, Pex14, Pfdn2, Pfkfb4, Pfn2, Pglyrp2, Pgm3, Pgr, Phactr4, Phb1, Phospho1, Piga, Pigr, Pigx, Pigyl, Pik3ap1, Pik3r1, Pim1, Pink1, Pira1, Pitx3, Piwil2, Plch1, Pld4, Plekhf1, Plekhj1, Plin5, Plk1, Pln, Plrg1, Plscr2, Pltp, Plvap, Plxna4, Pmf1, Pms1, Pmvk, Pnmt, Pno1, Pnpla2, Poglut2, Pold1, Poldip3, Pole, Pole4, Polg, Polg2, Poll, Polr1b, Polr1e, Polr2b, Polr3d, Polr3e, Polr3k, Pomgnt1, Pomgnt2, Pomt1, Ppa1, Pphln1, Ppif, Ppl, Ppm1b, Ppm1g, Ppme1, Ppox, Ppp1r1b, Ppp1r8, Ppp2r2d, Ppp2r3c, Ppp2r5e, Ppp4r1, Ppp6r1, Ppt2, Praf2, Pramel5, Prc1, Prdx1, Prdx6, Preb, Prelid3b, Prkcd, Prkcsh, Prkcz, Prkd2, Prkra, Rax, Prmt5, Prodh, Prom1, Prox1, Prpf40a, Prps1, Prr18, Prr5l, Prrc1, Prrc2a, Prrx1, Prss8, Prx, Psen2, Psma5, Psmc2, Psmd4, Pspn, Ptbp1, Ptgis, Pth1r, Ptp4a1, Ptpmt1, Ptpn13, Ptpre, Ptprj, Pts, Ptx3, Pum3, Pwp1, Pwp2, Pxk, Pxmp4, Pycr2, Pygb (PMID 17292431)
- Qdpr, Qprt, Qrich1, Qsox2, R3hdm2, Rab11a, Rab11fip1, Rab1a, Rab31, Rab32, Rab38, Rab3gap1, Rab3il1, Rab6a, Rab8a, Rabep2, Rabgap1, Rabgap1l, Rad51d, Rae1, Ralb, Ran, Rangap1, Rars1, Rasal1, Rasgrp4, Rassf7, Rbck1, Rbfox2, Rbm12, Rbm19, Rbm47, Rcc1, Rcor3, Rdh11, Reg2, Rela, Retsat, Rfk, Rfx4, Rgp1, Rgs3, Rhebl1, Rho, Rhobtb3, Rhod, Rhou, Rhpn2, Rilpl2, Rims3, Rin2, Rint1, Riok3, Rit1, Rlim, Rmdn2, Rnd1, Rnd2, Rnf11, Rnf125, Rnf126, Rnf182, Rnf183, Rnf186, Rnf187, Rnf208, Rnf40, Rnf8, Rnpep, Robo4, Rogdi, Ropn1l, Rorb, Rorc, Rpgrip1, Rpia, Rpl12, Rpl13, Rpl21, Rpl26, Rpl7l1, Rps14, Rps2, Rps20, Rps6ka3, Rps6kl1, Rrm1, Rrp1, Rrp12, Rrp8, Ddi2, Rspo1, Rsu1, Rtp3, Runx1t1, Runx3, Rusc1, Ruvbl1, Rwdd4a, Rxfp2, Rxra, S100a5, S100b, S1pr3, Saa4, Sall4, Samd10, Sap30, Sar1a, Sart1, Sart3, Sbk1, Sc5d, Scarb2, Scly, Scn10a, Scn1b, Scn7a, Scyl1, Sdcbp, Sdf2l1, Sdhaf2, Sdhc, Sds, Sec22b, Sec23a, Sec23b, Sec24d, Selenos, Sema4a, Sema6a, Senp1, Septin8, Serinc2, Serpina10, Serpina1e, Serpina3c, Serpina3n, Serpina6, Serpina7, Serpinb3b, Serpinb9, Serpinh1, Setd5, Sez6, Sf1, Sf3a2, Sf3a3, Sfr1, Sfswap (PMID 17292431)
- Sft2d1, Sftpc, Sgcg, Sgk1, Sgms2, Sgsm2, Sgsm3, Sgta, Sh2d2a, Sh2d3c, Sh3bp5l, Sh3gl1, Sh3glb2, She, Siah1a, Siah2, Sigirr, Sigmar1, Sil1, Sirt5, Sit1, Skint9, Slain2, Slc10a3, Slc11a2, Slc13a2, Slc16a2, Slc17a4, Slc17a9, Slc19a2, Slc20a1, Slc22a1, Slc22a12, Slc22a3, Slc22a5, Slc24a2, Slc25a1, Slc25a12, Slc25a20, Slc25a3, Slc25a35, Slc25a44, Slc27a2, Slc2a8, Slc30a5, Slc30a6, Slc35b1, Slc35e1, Slc35e2, Slc35e3, Slc37a4, Slc39a10, Slc39a14, Slc39a7, Slc43a3, Slc44a1, Slc44a2, Slc44a3, Slc49a4, Slc4a2, Slc4a4, Slc6a12, Slc6a8, Slc8b1, Slc9a8, Slit2, Slurp1, Smad9, Smap2, Smarcb1, Smcr8, Smgc, Smoc1, Smox, Smurf1, Smyd2, Smyd4, Smyd5, Snapc1, Snrnp200, Snrnp40, Snrnp48, Sntg2, Snupn, Snx19, Snx2, Snx5, Socs2, Socs4, Sohlh1, Sort1, Sox18, Sox8, Sp6, Sp8, Spag4, Spata19, Spata20, Spata3, Spc24, Spesp1, Spg21, Spg7, Sphk2, Spin1, Spink8, Spns1, Spon2, Spp1, Spp2, Sprr2k, Sptbn1, Sptlc1, Sqstm1, Srebf1, Srm, Srp54a, Srp68, Srrm3, Srsf10, Srsf4, Ssr2, St3gal4, St3gal5, Stambpl1, Stap1, Stbd1, Stfa2l1, Stfa3, Stk35, Stk40, Stoml1, Stradb, Strn3, Stx18, Sucnr1, Sugt1, Surf1, Svs5, Sybu, Syncrip, Syvn1, Taf11, Tango2, Tapbpl, Tars2, Tbc1d1, Tbc1d10c, Tbck, Tbl1x (PMID 17292431)
- Tbl1xr1, Tbl2, Tbl3, Tbpl1, Tbr1, Tbrg4, Tcam1, Tcea3, Tcf3, Tcf7, Tcl1b1, Tdg, Tdh, Tdrd1, Tenm3, Terf2, Tes, Tesc, Tesk2, Tex11, Tex13b, Tfam, Tfap2a, Tfb1m, Tff2, Tfg, Tfpi2, Tgoln2, Tgtp1, Thnsl2, Thoc5, Thop1, Thra, Thrsp, Tifab, Timm10, Timm10b, Tinagl1, Tk2, Tkfc, Tkt, Tlcd1, Tlcd2, Tle5, Tlx1, Tm4sf1, Tm4sf4, Tmbim1, Tmed3, Tmed4, Tmed5, Tmed9, Tmem108, Tmem139, Tmem140, Tmem14a, Tmem150a, Tmem167, Tmem17, Tmem184a, Vma12, Tmem214, Tmem218, Tmem222, Tmem254, Tmem38a, Tmem39a, Tmem42, Tmem50a, Tmem63a, Tmem63b, Tmem79, Tmem81, Tmie, Tmprss12, Tmt1b, Tmx2, Tnf, Tnfrsf26, Tnfsf15, Tnfsf4, Tnnt3, Tomm20, Tomm40, Tor1a, Tor1aip1, Tpd52, Tpo, Tprkb, Tprn, Tpx2, Trabd, Traf7, Trf, Trib1, Trim13, Trim24, Trim29, Trim39, Trim50, Trim60, Trip6, Trit1, Trmt11, Trmt61a, Trmu, Trp53inp2, Tsen2, Tsen34, Tshr, Tspan1, Tspan14, Tspyl3, Tst, Ttc1, Ttc19, Ttll12, Ttll6, Tuba1a, Tuba8, Tubb3, Tubb6, Tufm, Tusc3, Twf1, Txndc11, Txndc17, Txndc2, Txnl4a, Txnrd1, Tyrp1, U2af1, Uap1, Uba5, Ubac1, Ubap1, Ubash3a, Ubb, Ubc, Ube2b, Ube2g2, Ube2r2, Ube2v1, Ubfd1, Ubr1, Ubxn2a, Ubxn4, Ubxn8, Ucp3, Ufc1 (PMID 17292431)
- Ufm1, Ulk4, Umps, Unc119b, Unc93b1, Ung, Upk1b, Uqcrb, Urod, Usf2, Uso1, Usp17ld, Usp27x, Usp28, Usp3, Usp39, Usp45, Usp49, Usp53, Utp4, Vash2, Vasp, Vat1, Vdac2, Vegfb, Slc32a1, Vmn1r69, Vmn1r71, Vnn1, Vps13b, Vps13c, Vps26c, Vps37c, Vps53, Vrk3, Vta1, Vwa3a, Wars1, Wbp1, Wbp11, Wdr13, Wdr17, Wdr27, Wdr36, Wdr4, Wdr41, Wdr6, Wdr77, Wnt10b, Wnt5a, Wnt5b, Wnt9a, Wrap73, Wwox, Xbp1, Xiap, Xpo5, Xpo6, Yars1, Yipf3, Yipf5, Ykt6, Ypel3, Yrdc, Ywhag, Zbed3, Zbtb14, Zbtb46, Zc3h4, Zc3h8, Zcchc10, Zcchc17, Zcchc3, Zfand2a, Zfp12, Zbtb35, Zfp189, Zfp235, Zfp296, Zfp30, Zfp316, Zfp346, Zfp35, Zfp369, Zfp36l2, Zfp420, Zfp426, Zfp445, Zfp536, Zfp59, Zfp598, Zfp608, Zfp617, Zfp687, Zfp688, Zfp689, Zfp775, Zfp809, Zfp819, Zfp940, Zfyve21, Zhx3, Zic4, Zkscan14, Zkscan5, Zmym2, Zmym6, Zpbp, Zscan29, Zw10, Zwint (PMID 17292431)
- A1bg, Aars2, Abcb1a, Abcc6, Abcd2, Abcg1, Abhd17a, Abhd3, Abi3bp, Acaca, Acp1, Acsbg2, Acta2, Acvr2b, Adam12, Adam24, Adam25, Adam6a, Adam7, Adamtsl1, Add3, Adgrf1, Adgrv1, Adi1, Adora2a, Adora2b, Adpgk, Adprs, Adss2, Agk, Agpat3, Ak3, Akap5, Akap6, Akap8l, Akp3, Akr1b1, Aldh1l2, Aldh5a1, Aldoa, Aldoc, Alox12, Ammecr1l, Angptl7, Ank, Anxa7, Ap1ar, Ap4e1, Apba1, Apex2, Aph1a, Aph1b, Apobec1, Aqp11, Aqp9, Aqr, Arf6, Arfip1, Arfrp1, Arg2, Arhgap20, Arhgap24, Arhgap32, Arhgef18, Arhgef4, Arhgef5, Arid5b, Arl15, Arl16, Arl6, Arpp19, Art2a, Art3, Asap1, Asb8, Ascl2, Asphd1, Asphd2, Atf6b, Atf7, Atg16l2, Atp5mc3, Avpr1b, B4galnt2, B4galnt4, B4gat1, Babam2, Bcap31, Bckdha, Bcl2a1c, Bcl2l11, Bcl2l2, Bcl9, Bcl9l, Bclaf1, Bdh2, Bet1l, Bhlhe40, Blcap, Blnk, Bltp3a, Bmal1, Bmp6, Bok, Bpifc, Brat1, Brd1, Brf1, Brip1, Brwd3, Btaf1, Btbd10, Btbd17, Btbd3, Btc, Btnl10, C1galt1, C1qtnf1, C6, Calcoco2, Calm1, Caln1, Calr3, Camk2n1, Camkv, Caprin1, Catsperd, Cavin1, Cblc, Cbll1, Cbx1, Cbx8, Ccdc125, Ccdc150, Ccdc163, Ccdc28b, Ccdc6, Ccdc66, Ccdc71, Ccdc85b, Ccl1, Ccnf, Ccnj, Ccz1, Cd36, Cd80, Cdc14b, Cdc26, Cdc40, Cdc6 (PMID 17963808)
- Cdca4, Cds2, Ceacam5, Cela2a, Celsr1, Celsr2, Cend1, Cenpm, Cep126, Ces2e, Cfap52, Cfh, Cfi, Cgn, Chad, Chchd2, Chchd5, Chchd6, Chd2, Chd9, Chka, Chn2, Chrd, Chrna10, Chrna9, Ciao1, Cib1, Cic, Cimip2a, Ckmt1, Cldn14, Cldn2, Cldnd2, Clec16a, Clec1a, Clip4, Clk1, Clpx, Cmtr1, Cngb1, Cnih1, Cnot2, Col12a1, Col13a1, Col14a1, Col19a1, Col26a1, Col6a2, Commd4, Comp, Copg2, Coq5, Cox6b2, Cp, Cpa5, Cpeb4, Cpne1, Cpped1, Cps1, Cpt1c, Cr2, Creb3l4, Crip2, Crocc, Crot, Crtc3, Cryga, Crygs, Cryl1, Cse1l, Csf3r, Csmd2, Csnk1g2, Cst5, Cstf3, Ctsl, Ctu2, Cux2, Cyp11a1, Cyp2a5, Cyp2b10, Cyp2b13, Cyp2b9, Cyp2c37, Cyp2c38, Cyp2c39, Cyp2c50, Cyp2c66, Cyp2u1, Cyp4a10, Cyp4a14, Cyp4a31, Cys1, D6Ertd474e, Dagla, Dazap1, Dcaf7, Dclk3, Dcst1, Ddhd1, Ddx28, Ddx46, Defb42, Dennd5a, Dennd6a, Dido1, Dip2a, Dkk3, Dlc1, Dlk2, Dlst, Dmbx1, Dnai1, Dnajc1, Dnajc18, Dnajc8, Dohh, Dok2, Dop1b, Dph1, Dsc2, Dspp, Dtx4, Dus2, Dusp18, Dusp3, Dusp4, Dydc1, Dync1i2, Dynlt2b, Dzip1l, E4f1, Eaf2, Ech1, Edaradd, Edc3, Edem1, Efna5, Egr1, Ehbp1l1, Ehd2, Ehd3, Ehmt2, Eif1a, Eif2ak1, Eif2ak3, Eif2b3, Eif2s1, Eif3j1, Eif4e3 (PMID 17963808)
- Elk3, Ell3, Eloc, Elof1, Elovl2, Elovl6, Emc4, Eme2, Enah, Enho, Enpp3, Enpp7, Eomes, Epb41l1, Nbl1, Eri1, Erlin1, Eva1a, Exosc1, Eya3, Ezh2, Fabp9, Fads1, Fam131a, Fam169a, Fam177a, Fam184a, Fam47e, Fam89a, Fancm, Fas, Fastk, Fbll1, Fbp2, Fbxl15, Fbxl2, Fbxo39, Fbxo43, Fbxo6, Fbxw9, Fcf1, Fcho1, Fcrl5, Fcrla, Fermt2, Fgf21, Fgf3, Fgfbp3, Fgl1, Fhdc1, Fhip2a, Fkbp8, Fmn2, Fmo1, Fmo2, Fmo4, Fnbp1, Fnbp1l, Fos, Foxa3, Foxl2, Foxo3, Foxp2, Frzb, Fzd3, Fzd8, Gabbr1, Gabra3, Gabra5, Gad2, Gak, Gal3st4, Galm, Gask1b, Gatad1, Gatad2a, Gcc2, Get4, Gfra3, Gimap4, Gipc1, Gjb4, Gjc1, Gjd3, Glb1l3, Glp1r, Glyctk, Gmip, Gmps, Gna13, Gpa33, Gpatch3, Gpc1, Gpn2, Gpr12, Gpr157, Gpr180, Gpr183, Gpr62, Gprasp1, Gpx4, Grb14, Greb1, Grhl1, Grm2, Grm3, Grm7, Gsdmd, Gsg1l, Gspt1, Gstm5, Gstt2, Gsx2, Gtf2b, Gtf3a, Gtpbp1, Gtpbp6, Gtpbp8, Gys1, Gzmd, Gzmm, H2-Aa, H2-Ab1, H2ac1, H2ac21, H2-K1, H4c14, Hand2, Hao2, Hapln3, Haus4, Hba-x, Hdhd5, Hectd3, Heg1, Hexim2, Hgd, Hhex, Hipk4, Hk3, Hmgb1, Hmgcs2, Hmgn2, Hmox1, Hnf1a, Hnrnpk, Homer2, Hoxa11os, Hoxb1, Hoxb6, Hoxc8 (PMID 17963808)
- Hoxd12, Hoxd3, Hps1, Hpse, Hs6st1, Hs6st2, Hscb, Hsd17b6, Hspa4l, Hspb2, Hspb6, Hspbp1, Hsph1, Htatip2, Htr4, Htr5b, Htra3, Idi1, Ier3, Ifna14, Ifnl3, Ift74, Igdcc4, Igf1, Igfals, Igfbp1, Igfbp7, Igkv12-98, Ihh, Ikbke, Ikbkg, Ikzf2, Il12rb1, Il13ra2, Il17b, Il18r1, Ildr2, Ilkap, Immt, Impdh1, Inca1, Ino80c, Inpp5a, Ins1, Insig2, Insr, Ipo8, Irak2, Irf5, Irgc, Irs3, Isl1, Itga9, Itgae, Itgam, Ivl, Iyd, Jsrp1, Jtb, Jun, Kank1, Kank2, Kank4, Kash5, Katnb1, Kcmf1, Kcne2, Kcnk1, Kcnk16, Kctd6, Kdr, Kif19a, Kif3c, Kif9, Klf13, Klhdc7a, Klhl13, Klhl29, Klk1b1, Klk1b21, Klra2, Kmt2d, Kmt5b, Kntc1, Krt23, Krt24, Krt33a, Krt6b, Krtap14, Krtap19-5, Krtap5-5, Lage3, Lats1, Lcmt2, Ldlr, Lgals3, Lgals7, Lhb, Lin7a, Lipf, Lipn, Llph, Lman1, Lmbr1, Lmbr1l, Lonp2, Lonrf1, Lonrf3, Lrat, Lrfn3, Lrig1, Lrp3, Lrpprc, Lrrc28, Lrrc8d, Lsamp, Lsm12, Ly6g6d, Lypd5, Macir, Macrod1, Magea10, Mal2, Map1lc3a, Map3k10, Map3k11, Map3k15, Marchf8, Marveld1, Mast3, Mbd1, Mc5r, Mcm10, Mcm2, Mcu, Mdga2, Med12l, Med14, Med24, Mef2d, Megf11, Mesp2, Metrnl, Mettl6, Mfn1, Mfsd2a, Mipep, Mitd1, Mitf, Mkrn2 (PMID 17963808)
- Mmp15, Mmp8, Mmp9, Mnx1, Mob3c, Mpnd, Mpo, Mpp7, Mrpl22, Mrpl27, Mrpl28, Mrps24, Mrrf, Ms4a5, Msh3, Msh5, Msl1, Mss51, Msto1, Mterf3, Mttp, Mvb12a, Mxd4, Mycs, Myl1, Myl6, Mylk3, Myo9b, Myod1, Hemk2, Naa38, Nab1, Nagk, Nags, Napb, Nars2, Nbeal1, Nbn, Nck2, Nckipsd, Ncor1, Ndel1, Ndp, Ndrg4, Ndufaf4, Ndufb11, Nectin3, Nefm, Nell1, Nell2, Net1, Neurl2, Nfe2l1, Nfyc, Ngef, Nhlrc3, Nhsl1, Ninl, Nipa2, Nipal4, Nkain4, Nlrp12, Nmd3, Nmral1, Nox4, Npas1, Npas2, Npc2, Npr2, Npy2r, Nr1d1, Nr1h5, Nrep, Nrl, Ntf3, Ntsr2, Nudt2, Nxf7, Oaf, Oaz3, Obp2a, Olfm1, Olfm2, Olfr908, Onecut2, Oog3, Opn4, Oprd1, Or10aa1, Or10ag57, Or10al5, Or10v5, Or11l3, Or12k8, Or13c7, Or13p3, Or14c39, Or14j3, Or14j5, Or1m1, Or2av9, Or2d36, Or2h15, Or2k2, Or2t44, Or2y16, Or2y1f, Or3a10, Or4c115, Or4c3d, Or4e5, Or4q3, Or51e1, Or51h5, Or51l14, Or51v8, Or52e8, Or5ac23, Or5ac25, Or5ak22, Or5b112, Or5b121, Or5p67, Or5t9, Or6c5, Or6c63-ps1, Or6n1, Or7d10, Or7g17, Or8a1b, Or8b1c, Or8b54, Or8g2, Or8g50, Or8j3, Or8k18, Or9a2, Or9q2, Or9s18, Orc2, Osbp, Osbpl5, Ostc, Ostm1, Oxct2a, Pacs1, Pals2, Pank1, Papln, Papola (PMID 17963808)
- Paqr7, Pard6b, Parp11, Parp6, Pars2, Pcbp4, Pcdh19, Pcdh20, Pcdha8, Pcsk4, Pcsk7, Pdap1, Pdcd4, Pde4dip, Pde7b, Pdgfrl, Pdhb, Pdxp, Pdyn, Pebp1, Per1, Per3, Pex16, Pgap6, Pgbd5, Pgm5, Pgrmc2, Phf20, Phf3, Phf6, Phgdh, Pi4k2a, Pias3, Pik3r3, Pip4k2c, Pip5kl1, Pir, Pisd-ps3, Pitrm1, Pkdcc, Pkia, Pla1a, Pla2g12b, Pld1, Plekhg3, Plekhg6, Plp2, Pml, Pmp22, Pnkp, Pnlip, Pnma3, Pnpla3, Pola1, Polh, Polq, Polr3h, Pop7, Ppat, Ppib, Ppm1f, Ppp1r13b, Ppp1r37, Ppp1r3b, Ppp1r3f, Ppp1r3g, Ppp1r7, Ppwd1, Pramel7, Prelid1, Prkacb, Prkca, Prl7b1, Prlr, Prodh2, Prss30, Prss42, Psg17, Psmb5, Psmc1, Ptbp2, Ptcd2, Ptchd3, Ptdss1, Pter, Ptges2, Ptk6, Ptprd, Ptprn, Pus7l, Rab27a, Rab3b, Rabac1, Rabl2, Rad51b, Rad51c, Ralgapa1, Ralyl, Ramp1, Ranbp1, Rapgef1, Rapgef4, Rasgef1a, Rasgrp2, Rassf5, Rbl1, Rbm14, Rbm38, Rbmx, Rbp4, Rbpjl, Rcc2, Rchy1, Rdh1, Rdh13, Rdh5, Reep4, Rem2, Repin1, Ret, Rffl, Rgma, Rhoq, Riok2, Ripk1, Rnf145, Rnf17, Rnf34, Rnf5, Rock2, Rph3al, Rpl15, Rpl17, Rpl18, Rpl27a, Rpl29, Rpl5, Rpl6, Rpl8, Rpl9, Rplp1, Rpp40, Rps19, Rps25, Rps5, Rps6kb2, Rpsa, Rptn, Rras2, Rtca (PMID 17963808)
- Rtn4rl2, Rxylt1, S100a10, S1pr1, Sap18, Sarm1, Scaf4, Scand1, Scara3, Schip1, Scn2b, Scn4a, Scnn1a, Sec14l4, Sec22a, Selenbp2, Selenof, Sema5a, Senp6, Septin11, Serinc4, Sertad4, Sgpp1, Sgpp2, Sh2b3, Sh2d1b1, Sh2d4a, Sh3bgr, Sh3pxd2a, Shkbp1, Shroom1, Sidt1, Sik2, Sin3b, Six3, Ski, Slc15a4, Slc16a5, Slc16a6, Slc17a5, Slc17a6, Slc1a5, Slc22a22, Slc22a26, Slc22a27, Slc25a33, Slc25a45, Slc25a5, Slc25a53, Slc2a2, Slc2a4, Slc30a10, Slc34a1, Slc35h1, Slc38a10, Slc38a6, Slc45a1, Slc45a4, Slc48a1, Slc4a1ap, Slc52a2, Slc5a11, Slc5a6, Slc5a8, Slc66a1, Slc7a2, Slc7a6os, Slc8a3, Slco2b1, Slf1, Smad5, Smg7, Smpd2, Smyd3, Snap25, Snhg11, Snrpb2, Sntg1, Snx18, Snx29, Soat2, Socs3, Socs6, Sostdc1, Sowahb, Sox11, Sparc, Spats1, Spc25, Spcs3, Speer4f1, Sptbn2, Sqle, Srebf2, Srms, Srp19, Srpra, Ssbp3, Ssh2, Ssty2, Ssxb13, St3gal1, St3gal3, Star, Stard8, Stat2, Stk11ip, Whr1, Stk24, Stmn3, Strn4, Stub1, Stx16, Sulf2, Susd1, Synpo2, Syt16, Sytl4, Taf10, Taf1d, Tank, Tas2r105, Tax1bp1, Tbc1d10a, Tbc1d31, Tbcd, Tcea1, Tceal8, Tceanc, Tcp10a, Tead1, Tead3, Tef, Tenm1, Tex264, Tfap4, Tgfb3, Th, Timd2, Timm17a, Timm8a1, Tjp3, Tle1, Tle2, Tle3, Tm2d3, Tm4sf5, Tmbim6, Tmem100, Tmem119 (PMID 17963808)
- Tmem158, Tmem169, Tmem210, Tmem217, Tmem221, Tmem236, Tmem41b, Tmem69, Tmem8b, Tmt1a2, Tnfrsf12a, Tnfsf11, Tnik, Tnk2, Tnrc6a, Top3a, Tpi1, Tppp, Trappc2, Trappc3, Trat1, Trem2, Trex1, Trex2, Trim2, Trim30b, Trim33, Trim54, Trnp1, Tsc22d2, Tsga10, Tspan31, Ttbk2, Ttc13, Ttc7, Ttyh2, Tub, Tubal3, Tubb2a, Tusc2, Tut4, Tut7, Txnrd3, Ubap2, Ube2s, Ubp1, Ubxn1, Uck2, Uggt2, Ugp2, Unc50, Unc80, Upp2, Use1, Usp1, Usp2, Usp4, Vamp4, Vapb, Vezt, Vgll1, Vip, Vit, Vmn1r232, Vmn1r26, Vmn1r28, Vmn1r52, Vmn1r58, Vmn1r72, Vmn1r83, Vnn3, Vpreb1b, Vps52, Vtcn1, Vwc2l, Wdr38, Wdr45, Wdtc1, Wee1, Wfikkn2, Wnk4, Wnt4, Wnt8a, Wscd1, Wtap, Wtip, Xrcc4, Xrn2, Yif1b, Yod1, Ypel2, Ywhae, Ywhaz, Zan, Zbtb18, Zbtb48, Zbtb7b, Zbtb7c, Zc3hav1, Zdhhc24, Zdhhc5, Zfand1, Zfp27, Zfp276, Zfp354a, Zfp37, Zfp493, Zfp568, Zfp592, Zfp623, Zfp709, Zfp871, Zfp937, Zfpl1, Zftraf1, Zik1, Zkscan6, Zmat1, Zmat2, Zmiz1, Zmym5, Zmynd19, Znrf3, Znrf4, Zp1, Zscan20, Zswim4 (PMID 17963808)
- Casd1, Cbr3, Cdca7, Cyp2s1, Dapk1, Dennd2c, Depdc7, Epb41l3, Il18, Kdm4b, Lgr4, Manea, Mlf1, Nfyb, Psmc3ip, Pxmp2, Rab25, Septin9, Stxbp4, Tmem9b, Unc13b, Zcchc18, Zfp518a (PMID 20421339)
- Adm, Anxa1, Chrna3, Col1a2, Dnmt3b, Epha2, Fgf8, Gap43, Ina, Lhx1, Map2, Metrn, Myc, Nodal, Stmn2, T, Txnip, Zic3 (PMID 26072468)
- Arhgef28, Cd24a, Fbn2, Foxg1, Gli2, Hoxb4, Hoxb5, Hoxc4, Lefty1, Rarb, Sema3a, Vegfa, Zbtb16 (PMID 22045034)
- Gata4, Msx2, Myh6 (PMID 34537371)
- Aldh1a2, Pax3 (PMID 31445079)
- Cyp26a1, Pou5f1 (PMID 27693483)
- Folr1, Mthfr (PMID 9188671)
- Eef1a1 (PMID 27015953)
- Oprm1 (PMID 17452465)
- Pnpla6 (PMID 25137620)

The compound results in increased expression of mRNA:
- Aaas, Aacs, Aagab, Abca3, Abcg1, Abl1, Acss1, Acss2, Adhfe1, Adra2b, Afap1l2, Afg3l2, Agl, Ahi1, Akap8l, Aldh1a2, Aldh5a1, Amigo1, Angel1, Ankrd34a, Ano9, Ap3m2, Apbb1, Apcdd1, Apeh, Appl2, Arc, Arhgap35, Arhgap8, Arhgef1, Arhgef17, Arhgef19, Arid5a, Arl3, Armc2, Armcx2, Armcx3, Asphd2, Atl1, Atp1a3, Azin1, Bak1, Barx1, Batf3, Bcl10, Borcs5, C2cd2l, Cacna1b, Cadm4, Calcoco1, Calr, Casp9, Cat, Cbln1, Ccdc57, Drc2, Cd209c, Cdk16, Cdk2ap2, Cds1, Cela1, Celsr1, Cep131, Cers6, Chga, Chrnb4, Cib1, Cib2, Cklf, Clic6, Cnot3, Cnp, Cnst, Col11a1, Col5a3, Cotl1, Cpm, Crabp2, Creb3l1, Creb3l4, Creg1, Crip1, Csrnp2, Cthrc1, Ctif, Ctns, Cul7, Cwh43, Cx3cl1, Cyb5r3, Cyfip2, Cygb, Cyp2s1, Cyp46a1, Dalrd3, Dap, Dap3, Dapk2, Dazap1, Dcxr, Deaf1, Degs2, Dhcr24, Dkkl1, Dlg5, Dmrta2, Dnai4, Dnm1, Dock9, Dpm1, Dtnbp1, Dusp18, Dusp7, Dvl2, Eaf2, Efna3, Elof1, Elovl2, Elovl5, Entpd5, Ephx1, Eps15l1, Erc1, Esyt1, Ethe1, Eva1a, Evc2, Evi5l, Faim, Fam181b, Farp2, Fbrsl1, Fbxl2, Fbxl20, Fbxo2, Fig4, Frat1, Frmd5, Frmd6, Fstl3, Fthl17e, Fzd3, Gal3st1, Galnt12, Galr2, Gamt, Gas2l1, Gch1, Gdpd1, Glb1 (PMID 21427059)
- Gnaz, Gnptg, Golga5, Gpr153, Gpr161, Gprasp1, Gprin1, Grb14, Grina, Grk2, Grk5, Grtp1, Gstt3, Guca1a, H2-DMa, H6pd, Hacl1, Hadhb, Hagh, Hba-a1, Hebp1, Hif3a, Hipk2, Hivep3, Hmgn3, Hoxa1, Hpcal1, Hsd17b8, Hsdl2, Hspa1b, Hvcn1, Icmt, Id2, Ifnar1, Ift25, Ift27, Ift80, Igsf3, Ikbkb, Il11ra2, Inka1, Insl6, Irf6, Itih5, Itpka, Jakmip1, Josd2, Jund, Katnal1, Kcnk3, Kcnn1, Kif9, Klf5, Klhdc8b, Klhl26, Klhl5, Klrg2, Kremen2, Lbh, Ldaf1, Ldlrap1, Lmcd1, Lmf1, Lpcat3, Lpin1, Lrr1, Lrrc34, Lrrn1, Lynx1, Mad2l2, Map3k11, Map3k6, Map3k9, Mapkap1, Marchf9, Mbd2, Mbd6, Mcm3, Mcoln1, Meig1, Men1, Mgst3, Mib2, Micall1, Micu1, Mlycd, Mmd, Mob4, Mon1a, Mpv17l, Mycbpap, Myh14, Myo5c, N4bp2l1, Narf, Naxe, Ncoa5, Ndst2, Ndufv3, Nfatc4, Nfic, Ngef, Nkx2-5, Nkx3-1, Nln, Nphp4, Nrdc, Nrip3, Nrtn, Nuak2, Nudt7, Nup188, Nxph4, Osbpl2, Osbpl6, Ostm1, Otud7b, P3h1, Padi2, Padi4, Papss1, Parm1, Pbx4, Pcbp3, Pcbp4, Pcp4l1, Pdlim4, Pex14, Pex26, Phactr3, Phactr4, Phldb1, Phyhipl, Pias1, Pigx, Pip5kl1, Plcd3, Pld3, Plekhg6, Plekho2, Pm20d1, Pmvk, Pnpo, Pou2f2, Ppil6, Ppl, Ppm1j, Ppp1r35, Ppp1r9b, Prickle2 (PMID 21427059)
- Prkcd, Prmt2, Prph, Prrx2, Prss16, Psmb9, Ptk7, Ptprn, Ptpru, Pura, Pygb, Pygl, Pyy, Qsox2, Rab3b, Rab3il1, Rabgef1, Rapgef3, Rasa3, Rasa4, Rasal1, Rbm14, Reep5, Rem2, Rere, Rgs10, Rilpl2, Ripk2, Ripply3, Rln1, Rnf181, Rnf185, Rnft2, Ropn1l, Rsph9, Rtn2, Rundc3a, Ryr1, Scnn1a, Scrn1, Sdf2l1, Sec11c, Sec63, Serpina3b, Sesn3, Sez6l2, Sfxn4, Sgcb, Sgsm1, Sgta, Sh3bp4, Shroom3, Siae, Sirt2, Slc17a7, Slc25a23, Slc25a27, Slc30a4, Slc35h1, Slc35e4, Slc44a2, Slc46a3, Slc4a2, Slc4a3, Smap2, Smarca2, Smtnl2, Snap25, Snrk, Snx31, Sox10, Spa17, Spice1, Spire2, Spsb4, Sptan1, Sptb, Sptlc2, Ssh3, St3gal5, St6galnac4, St8sia5, Stac2, Stag3, Stard13, Stard3nl, Stat3, Stat5a, Stk10, Stk39, Strn4, Svbp, Syap1, Syn1, Synpo2, Syp, Tars3, Tbc1d8, Tcaf2, Tcp11l2, Tead2, Tec, Tecpr1, Tesc, Tex15, Tgm1, Timp3, Tm7sf2, Tmem107, Tmem184b, Tmem192, Tmem221, Tmem53, Tmem63a, Tnfaip8l1, Tnip2, Tns2, Tppp3, Traf4, Trak1, Trim28, Triobp, Trnp1, Trp53inp2, Tspan13, Ttc9b, Tuft1, Txndc16, Ube2h, Ubtf, Usf2, Usp2, Usp25, Vasp, Vkorc1, Vps4a, Vta1, Wdr19, Wdr62, Wfs1, Wipi1, Wnk2, Wrap53, Ybx2, Zcchc12, Zcchc18, Zfp282, Zfp444, Zmym3, Zng1 (PMID 21427059)
- Acta2, Actc1, Adamts1, Adamts9, Adgra2, Adgrg6, Adh1, Agtr2, Ahr, Airn, Ang, Angptl1, Antxr2, Arhgap28, Arhgap29, Arhgdib, Aspn, Bche, Bmp5, Bnc2, Capn6, Ca13, Ca3, Casp8, Ccdc122, Ccn1, Cd34, Cd93, Cdh19, Cdh5, Chodl, Chrna5, Col12a1, Col1a1, Col1a2, Col3a1, Col6a3, Colec12, Crabp1, Crhbp, Crybg3, Csprs, Cybrd1, Cyp39a1, Dab2, Dcn, Ddr2, Dkk2, Dkk3, Dlc1, Dlk1, Dlx1, Dnm3os, Dock6, Ednra, Efemp1, Egfl6, Egflam, Ehd2, Elf4, Emcn, Emilin2, Emp1, Emp3, Erbb3, F11r, Fam111a, Fap, Fbln1, Fbn2, Fbxl7, Fibin, Fignl1, Fmr1nb, Fn1, Fndc3c1, Foxd1, Frzb, Fzd4, Gask1b, Glra1, Got1l1, Gpc3, Gpr17, Gpx3, Gxylt2, H19, H1f1, Hic1, Hmga2, Hoxa2, Hoxa3, Hoxa5, Hoxb2, Hoxb3, Hoxb4, Hoxb5, Hoxb7, Hoxb8, Hoxb9, Hoxc4, Hoxc5, Hoxc6, Hoxc8, Hoxd4, Hoxd8, Hpse, Hs3st2, Hspb1, Ifitm3, Igf1, Igf2, Igfbp3, Igfbp4, Irgm1, Islr, Itga5, Itga8, Itga9, Itm2a, Lama4, Lamb1, Layn, Lhfpl2, Lox, Lpar4, Lrig3, Lrrc17, Lsp1, Ltbp1, Lum, Mbnl3, Mc5r, Meox2, Mfap4, Mir10a, Mir10b, Mir1194, Mir126a, Mir127, MIR1322, Mir133a-1, Mir133b, Mir143, Mir145a, MIR1538, Mir15a, Mir16-1, Mir16-2, Mir1903 (PMID 24896083)
- MIR1915, Mir199b, Mir206, Mir214, Mir216b, Mir217, MIR2278, MIR297, Mir297a-2, Mir299a, MIR3148, MIR3149, Mir322, Mir3470a, Mir3470b, Mir351, Mir375, Mir378a, Mir378c, Mir411, MIR422A, MIR4269, Mir467c, Mir467h, Mir493, MIR557, Mir574, MIR595, MIR610, MIR612, Mir615, Mir669c, Mir669d, Mir673, Mir675, Mir680-2, Mir696, Mir717, MIR937, Mirlet7d, Moxd1, Mybpc1, Myf5, Myh3, Myl1, Myl4, Myod1, Myog, Nefm, Net1, Nid1, Npr3, Npy, Nrk, Ntn1, Ogn, Olfml3, Or10ak11, Or2y11, Osr1, Pcolce, Pde8a, Pdgfrb, Pdgfrl, Pdlim3, Piezo1, Plagl1, Postn, Prrx1, Ptch1, Ptges, Rbm46, Rflnb, Rigi, Ror1, Ror2, Rtl3, S100a11, S1pr3, Sall1, Sema3d, Sema5a, Serpinf1, Sfrp2, Sim1, Six1, Slc38a4, Slc40a1, Slit3, Smoc2, Snai2, Sncg, Snx7, Ssty1, Ssty2, Stra6, Sulf1, Tbx10, Tbx15, Tbx2, Tcfl5, Tgfb3, Tgfbi, Tgfbr2, Tgfbr3, Thy1, Tiam2, Tmem119, Tmem26, Tmem45a, Tnfaip6, Tpbpa, Tpm2, Trim25, Twist1, Uba1y, Ucp2, Vegfd, Vmn2r34, Vmn2r37, Vmn2r42, Vmn2r43, Vmn2r50, Vmn2r51, Vtn, Zc3hav1, Zfp125 (PMID 24896083)
- Abca5, Adck2, Aff1, Ak1, Aldh6a1, Ankrd34b, Ap3s1, Aqp11, Arfgap3, Arpc1b, Asf1b, Bicdl2, Bmp4, Bmp6, Bmp7, Btg1, Cacna1h, Carhsp1, Casp3, Cbx4, Cbx8, Ccdc163, Ccdc32, Cdc42ep2, Xtbd1, Chfr, Ckb, Cltb, Cndp2, Cnn2, Cox7a2l, Cripto, Csgalnact2, Cst3, Ctsb, Ferry3, Ddit3, Ddx19b, Dmxl2, Dnajb4, Dnajc12, Dok4, Edem3, Eif2ak3, Emc9, Epha2, Epha7, Fblim1, Fbxl8, Fez1, Fkbp14, Foxc2, Frs3, Gabarapl2, Gadd45a, Gale, Gkap1, Gnai2, Gpr160, Gpx6, Gtf2b, Hcfc2, Hcn3, Hey1, Hspa1a, Hspa2, Htra1, Hycc1, Ift56, Ift70b, Ikbip, Insig2, Intu, Irf1, Itprid2, Kctd11, Kdelr3, Kit, Klf4, Krt8, Lactb, Lin7b, Litaf, Lmna, Lmo7, Lpar1, Lrp10, Lrp2, Lrrc57, Lysmd1, Mcam, Mindy2, Mpc1, Msx2, Mylip, Myo1f, Nid2, Nkiras1, Nme5, Npy1r, Nudt18, Nxph3, Pank2, Pdgfra, Pfkfb2, Pfkp, Plcd1, Plekhf1, Plekhh3, Por, Rab20, Rasgef1b, Rasgrf1, Rassf8, Reep2, Rell1, Rhbdf2, Ripor1, Rnase4, Rwdd2a, S100a13, Sec24d, Septin4, Serinc2, Sgtb, Sh2d3c, Shpk, Sirt7, Slc25a14, Slc33a1, Slc5a5, Slc66a2, Slco4a1, Snx14, Spg21, Stk38l, Stmn2, Susd3, Svip, T, Tango2, Tbc1d23, Tbc1d2b, Tcf19, Tcn2, Tex19.1, Slc9d1, Tmem18, Tmem86a, Tmsb10 (PMID 19136453)
- Tnni3, Tpd52l1, Tradd, Trim13, Trim62, Tsc2, Ttbk2, Tubb3, Uap1, Uchl1, Vps26a, Wnt3a, Xlr3a, Ypel5, Zbtb8b, Zc3h10, Zcchc24, Zfp30, Zfp772, Zfp954, Zkscan14, Zpbp2 (PMID 19136453)
- Abca7, Akr1b8, Aldh2, Ankrd54, Anks1, Atg12, Atp6v1d, Blvrb, Cbarp, Cdk18, Cenpu, Cfap20, Cited4, Cox6a1, Crip2, Dbndd1, Dedd2, Dym, Egr1, Fdft1, Foxo1, Gabarapl1, Grn, Gsn, H3f3b, Hap1, Hdgfl2, Hmg20b, Hmgcl, Hsbp1, Ifi30, Igsf8, Iscu, Itpk1, Jak1, Klhl28, Limk2, Llgl2, Map1lc3a, Map1lc3b, Mrpl24, Mtarc2, Naglu, Ndel1, Nkd1, Nkiras2, Npl, Ogfod2, Paf1, Paqr4, Pbxip1, Pi4k2a, Pi4k2b, Plcb3, Pmaip1, Prr13, Ptpn1, Qdpr, Rab12, Ralgds, Rb1, Reep4, Rmnd5b, Rsph3a, S100a6, Saraf, Sdcbp, Sgsm2, Slc35e3, Slc6a8, Ss18l2, Stat2, Stk40, Suox, Tfr2, Tgoln1, Tm2d2, Tnfaip2, Trafd1, Trp53inp1, Tspyl4, Tuba4a, Tubb2b, Tulp3, Zdhhc12 (PMID 20546886)

Compound: Valproic Acid (MeSH D014635)
